probable major facilitator superfamily (MFS) transporter probable MFS transporter (PA5282)

Organism: Pseudomonas aeruginosa PAO1
Location: Cytoplasmic Membrane
General function: transmembrane transport, transport
Specific function: transporter activity